Organism: Mus musculus
Source: miRTarBase
Content: experimentally tested microRNA to target interactions; genes are those of the organism named

Repressed targets with strong evidence (1):
- Sdc2 (syndecan 2): Luciferase reporter assay; PMID 28045967

microRNA: mmu-miR-141-5p
